Pathway: pectin degradation
Organism: Escherichia coli (strain UTI89 / UPEC)

Class: Glycan metabolism

Sub-pathway: 2-dehydro-3-deoxy-D-gluconate from pectin
Step 4 of 5: 4-deoxy-L-threo-5-hexosulose-uronate ketol-isomerase, gene kduI (UTI89_C3246), UniProt Q1R7G9, EC 5.3.1.17
  5-dehydro-4-deoxy-D-glucuronate = 3-deoxy-D-glycero-2,5-hexodiulosonate [RHEA:23896]
  Cofactors: Zn(2+)
  Function: Catalyzes the isomerization of 5-dehydro-4-deoxy-D-glucuronate to 3-deoxy-D-glycero-2,5-hexodiulosonate.
  Evidence for the pathway: by sequence model
